# OH-DDVA oxygenase
KEGG ortholog K15061
Symbol: ligZ

[Reactions catalysed]
2,2',3-Trihydroxy-3'-methoxy-5,5'-dicarboxybiphenyl + Oxygen <=> 4-[2-(5-Carboxy-2-hydroxy-3-methoxyphenyl)-2-oxoethylidene]-2-hydroxy-2-pentenedioate (R09276)

[Pathways]
Aminobenzoate degradation (map00627)
Microbial metabolism in diverse environments (map01120)

[References]
Peng X et al. Characterization of the 5-carboxyvanillate decarboxylase gene and its role in lignin-related biphenyl catabolism in Sphingomonas paucimobilis SYK-6. Appl Environ Microbiol 68:4407-15 (2002) doi:10.1128/AEM.68.9.4407-4415.2002
